A compound

Properties
- Formula: C15H10O4
- Exact mass: 254.0579
- Mol weight: 254.24

Classification
- Lipids > PK  Polyketides > PK12 Flavonoids > PK1211 Flavones and Flavonols
- Phytochemical compounds > Flavonoids > Flavonoids > Flavones

Name of this compound: Primetin
KEGG compound C10121
Also called: 5,8-Dihydroxyflavone

Cross-references
- CAS: 548-58-3
- PubChem: 12307
- ChEBI: 8410
- LIPIDMAPS: LMPK12110098
- KNApSAcK: C00001085
- J-GLOBAL: J6.449A
